Relations of Homo sapiens EIF3FP3 in Comparative Toxicogenomics Database, through Pathway Commons

EIF3FP3 is affected by methylparaben [PMID 31745603].